5'-butyrylphosphoinosine butyrylhydrolase
KEGG reaction R01690

Equation
5'-Butyrylphosphoinosine + H2O <=> IMP + Butanoic acid

Compounds
- H2O (C00001, H2O)
- IMP (C00130, C10H13N4O8P)
- Butanoic acid (C00246, C4H8O2)
- 5'-Butyrylphosphoinosine (C06435, C14H19N4O9P)

Substrate-product pairs
- Butanoic acid / 5'-Butyrylphosphoinosine (RC00043)
- IMP / 5'-Butyrylphosphoinosine (RC00070)

Pathways
- Purine metabolism (map00230)

Enzymes
- 5'-acylphosphoadenosine hydrolase (EC 3.6.1.20)
